Candidate Mus musculus genes, from OCR of the figure and alias matching: gp, Cit, Mal

Caption: Schematic representation of [U-13C] glucose metabolic flux in the liver. The metabolic flux of [U-13C] glucose in the glycolysis, the pentose phosphate pathway, and the tricarboxylic acid (TCA) cycle is demonstrated. The solid and hollow black circles represent the 13C and 12C, respectively. The solid gray circles represent the 13C in undetected metabolites. The boxes with histograms represent the expression-patterns among W, P, and T (significant changes at least twice in pairwise comparison). The asterisks represent metabolites with no change or only a single significant change in a pairwise comparison. The histogram bar represents the relative expression levels of W (green histogram), P (orange histogram), and T (red histogram), and the bar’s height indicates a significant change in expression levels. G6P: glucose 6-phosphate; F6P: fructose 6-phosphate; F16BP: fructose-1,6-bisphosphate; DHAP: dihydroxyacetone phosphate; GAP: glyceraldehyde 3-phosphate; 13BPG: 1,3-bisphosphoglycerate; 3PG: 3-phosphoglycerate; 2PGA: 2-phosphoglycerate; PEP: phosphoenolpyruvate; PYR: pyruvate; Ac-CoA: acetyl CoA; CIT: citrate; ACO: aconitate; 2OG: 2-oxoglutarate; SUC: succinate; FUM: fumarate; MAL: malate; OAA: oxaloacetate; Ru5P: ribulose-5-phosphate; X5P: xylulose-5-phosphate; R5P: ribose-5-phosphate; S7P: sedoheptulose-7-phosphate; E4P: erythrose-4-phosphate. Other abbreviations are the same, as mentioned in .
Paper: Role of the Mitochondrial Citrate-malate Shuttle in Hras12V-Induced Hepatocarcinogenesis: A Metabolomics-Based Analysis. Chuanyi Lei, et al. Metabolites. 2020 May;10(5):193. PMC7281175, F5
Pathway figure: [U-13C] glucose metabolic flux in the liver
